MNXR136236: isotetradecanoyl-phosphatidic acid phosphatase

Reaction: 1,2-diisotetradecanoyl-sn-glycerol 3-phosphate (MNXM6583) + H2O (WATER) = 1,2-Diisotetradecanoyl-sn-glycerol (MNXM7961) + phosphate (MNXM9)
Not balanced or not checked.
Compounds:
- 1,2-diisotetradecanoyl-sn-glycerol 3-phosphate (MNXM6583; seedM:cpd15679)
- H2O (WATER; mnx:WATER), H2O, charge 0, SMILES [H]O[H]
- 1,2-Diisotetradecanoyl-sn-glycerol (MNXM7961; seedM:cpd15703)
- phosphate (MNXM9; chebi:43474), HO4P, charge -2, SMILES [H]OP(=O)([O-])[O-]
EC numbers: 3.1.3.4 (phosphatidate phosphatase)

The same reaction in each source database:
- ModelSEED rxn10240 (isotetradecanoyl-phosphatidic acid phosphatase): H2O + 1,2-diisotetradecanoyl-sn-glycerol 3-phosphate = Phosphate + H+ + 1,2-Diisotetradecanoyl-sn-glycerol
